MNXR182115: CDP-diacylglycerol:L-serine 3-sn-phosphatidyltransferase

Reaction: CMP (MNXM1103302) + 2 H(+) (MNXM1) + 1,2-distearoyl-sn-glycero-3-phosphoserine (MNXM740001) = 1,2-dioctadecanoyl-sn-glycero-3-cytidine 5'-diphosphate (MNXM1369590) + L-serine (MNXM737787)
Mass and charge balanced.
EC numbers: 2.7.8.8 (CDP-diacylglycerol--serine O-phosphatidyltransferase)

The same reaction in each source database:
- ModelSEED rxn37004 (CDP-diacylglycerol:L-serine 3-sn-phosphatidyltransferase; CDP-diacylglycerol-L-serine O-phosphatidyltransferase; CDP-diacylglycerol-serine O-phosphatidyltransferase; CDP-diacylglycerol:L-serine 3-O-phosphatidyltransferase; CDP-diglyceride-L-serine phosphatidyltransferase; CDP-diglyceride:serine phosphatidyltransferase; CDPdiglyceride-serine O-phosphatidyltransferase; PHOSPHASERSYN-RXN.c.metaexp.CPD-12814_CPD-12816; PS synthase; cytidine 5'-diphospho-1,2-diacyl-sn-glycerol (CDPdiglyceride):L-serine O-phosphatidyltransferase; cytidine 5'-diphospho-1,2-diacyl-sn-glycerol:L-serine O-phosphatidyltransferase; cytidine diphosphoglyceride-serine O-phosphatidyltransferase; phosphatidylserine synthase; phosphatidylserine synthetase): L-Serine + CDP-1,2-dioctadecanoylglycerol = CMP + H+ + phosphatidylserine (dioctadecanoyl, n-C18:0)
- ModelSEED rxn37006 (CDP-diacylglycerol:L-serine 3-sn-phosphatidyltransferase; CDP-diacylglycerol-L-serine O-phosphatidyltransferase; CDP-diacylglycerol-serine O-phosphatidyltransferase; CDP-diacylglycerol:L-serine 3-O-phosphatidyltransferase; CDP-diglyceride-L-serine phosphatidyltransferase; CDP-diglyceride:serine phosphatidyltransferase; CDPdiglyceride-serine O-phosphatidyltransferase; PHOSPHASERSYN-RXN.p.metaexp.CPD-12814_CPD-12816; PS synthase; cytidine 5'-diphospho-1,2-diacyl-sn-glycerol (CDPdiglyceride):L-serine O-phosphatidyltransferase; cytidine 5'-diphospho-1,2-diacyl-sn-glycerol:L-serine O-phosphatidyltransferase; cytidine diphosphoglyceride-serine O-phosphatidyltransferase; phosphatidylserine synthase; phosphatidylserine synthetase): L-Serine + CDP-1,2-dioctadecanoylglycerol = CMP + H+ + phosphatidylserine (dioctadecanoyl, n-C18:0)
